Data on one enzyme class from the literature (BRENDA)
Reaction: [protein]-L-tryptophan + O2 = [protein]-N-formyl-L-kynurenine
Natural substrates and products in Triticum aestivum: L-tryptophan + O2 -> formylkynurenine [Camoretti-Mercado 1986, Sburlati 1983, Frydman 1973, Frydman 1972a]; L-tryptophan + O2 -> formylkynurenine (enzyme extract of whole flour) [Mendy 1979]
Substrates and products in Triticum aestivum: D-tryptophan + O2 -> formylkynurenine [Camoretti-Mercado 1986, Frydman 1972a, Frydman 1971]; DL-5-fluorotryptophan + O2 -> 5-fluoroformylkynurenine [Camoretti-Mercado 1986]; DL-5-methyltryptophan + O2 -> 5-methyl-N-formylkynurenine [Camoretti-Mercado 1986]; DL-6-fluorotryptophan + O2 -> 4-fluoro-N-formylkynurenine [Camoretti-Mercado 1986]; DL-6-methyltryptophan + O2 -> 4-methyl-N-formylkynurenine [Camoretti-Mercado 1986]; DL-7-methyltryptophan + O2 -> 3-methyl-N-formylkynurenine [Camoretti-Mercado 1986]; DL-tryptophan + O2 -> formylkynurenine [Camoretti-Mercado 1986]; DL-tryptophan methyl ester + O2 -> formylkynurenine methyl ester [Camoretti-Mercado 1986]; L-5-hydroxytryptophan + O2 -> 5-hydroxy-N-formylkynurenine (very poor substrate activity with molecular form A) [Camoretti-Mercado 1986]; N-acetyl-5-methyltryptophan + O2 -> 5-methyl-Nalpha-acetyl-Nomega-formylkynurenine [Camoretti-Mercado 1986]; N-acetyl-DL-tryptophan + O2 -> N-acetylformylkynurenine [Camoretti-Mercado 1986]; L-tryptophan methyl ester + O2 -> N-formylkynurenine methyl ester [Sburlati 1983]; N-acetyltryptophan + O2 -> Nalpha-acetyl-Nomega-formylkynurenine [Sburlati 1983, Frydman 1973, Frydman 1972a]; ethyl N-acetyl-L-tryptophan + O2 -> ethyl 2-acetamido-3-2'-formimidobenzoyl propionate [Frydman 1972a, Frydman 1972b, Frydman 1971]; L-tryptophan + O2 -> formylkynurenine [Frydman 1971]
Metals and ions in Triticum aestivum: Ca2+ (at 10 mM strong inhibition) [Frydman 1972a]; Cd2+ (at 10 mM strong inhibition) [Frydman 1972a]; Cu2+ (at 10 mM strong inhibition) [Frydman 1972a]; Sr2+ (at 10 mM strong inhibition) [Frydman 1972a]
Inhibitors (-) in Triticum aestivum: 2-mercaptoethanol (2 mM, total activity loss) [Camoretti-Mercado 1986]; alpha,alpha'-dipyridyl [Camoretti-Mercado 1986, Frydman 1972a, Frydman 1971]; dithioerythritol (2 mM, total activity loss) [Camoretti-Mercado 1986]; dithiothreitol (2 mM, total activity loss) [Camoretti-Mercado 1986]; EDTA [Camoretti-Mercado 1986, Frydman 1972a]; o-phenanthroline [Camoretti-Mercado 1986, Frydman 1972a]; p-hydroxymercurisulfonate (10 mM, activity loss of 60%) [Camoretti-Mercado 1986]; 2-mercaptoethanol [Frydman 1972a]; dithiothreitol [Frydman 1972a]; Soybean trypsin inhibitor [Frydman 1972b, Frydman 1971]; N-bromosuccinimide [Frydman 1971]; N-ethylmaleimide [Frydman 1971]; p-chloromercuribenzoate [Frydman 1971]
KM in Triticum aestivum: 0.2 mM for N-acetyltryptophan [Frydman 1973, Frydman 1972a]; 0.8 mM for L-tryptophan [Frydman 1973, Frydman 1972a]
Specific activity in Triticum aestivum: highest in the radicle [Sburlati 1983]
Source tissue in Triticum aestivum: germ [Camoretti-Mercado 1986, Frydman 1973, Frydman 1972a, Frydman 1972b, Frydman 1971]; seedling (embryo, radicle, coleoptile) [Sburlati 1983]; embryo [Mendy 1979]; endosperm [Mendy 1979]
Molecular weight in Triticum aestivum: 25000 Da (molecular form A, SDS-PAGE) [Camoretti-Mercado 1986]
pH optimum in Triticum aestivum: 8.6 (in Tris-HCl buffer) [Camoretti-Mercado 1986]; 8 (sodium sulfate buffer) [Mendy 1979]; 8-8.5 (Tris-HCl buffer) [Frydman 1973]; 8-9 [Frydman 1972a]; 7.5-9 [Frydman 1971]
Temperature optimum in Triticum aestivum: 22 °C (form C with chymotrypsin as substrate) [Camoretti-Mercado 1986]; 37 °C (form B, form C with tryptophan as substrate) [Camoretti-Mercado 1986]; 37-45 °C (form A, tryptophan or gamma-chymotrypsin as substrates) [Camoretti-Mercado 1986]; 37 °C (enzyme assay) [Mendy 1979, Frydman 1971]; 37 °C [Frydman 1972a, Frydman 1972b]
Thermal stability in Triticum aestivum: 60 °C (70% activity loss after 20 min preincubation) [Frydman 1973]
Storage in Triticum aestivum: 4°C, forms A and C stable for at least two weeks, form B activity loss after three days [Camoretti-Mercado 1986]; 0-4°C, stable for more than a year, less stable at -15°C [Frydman 1972a]; 0-4°C, stable for six months [Frydman 1971]
Purification in Triticum aestivum: three molecular forms: A,B,C [Camoretti-Mercado 1986]; two forms in the radicle [Sburlati 1983]; partially [Frydman 1972a, Frydman 1971]
Substrates and products in Rattus norvegicus: L-tryptophan + O2 -> formylkynurenine [Walsh 1998]; tryptophan + O2 -> L-kynurenine [Walsh 1998]
Cofactors in Rattus norvegicus: hemin [Walsh 1998]
Inhibitors (-) in Rattus norvegicus: desipramine (antidepressant, exogenous melatonin counteracts the inhibitory effect) [Walsh 1998]; fluoxetine (antidepressant, exogenous melatonin counteracts the inhibitory effect) [Walsh 1998]
Source tissue in Rattus norvegicus: liver [Walsh 1998]
Temperature optimum in Rattus norvegicus: 30 °C (enzyme assay) [Walsh 1998]
Natural substrates and products in Capsicum annuum: L-tryptophan + O2 -> formylkynurenine [Frydman 1979]
Source tissue in Capsicum annuum: leaf (young, senescent) [Frydman 1979]
Temperature optimum in Capsicum annuum: 37 °C (enzyme assay) [Frydman 1979]
Source tissue in Euphorbia pulcherrima: leaf (young, senescent) [Frydman 1979]

Enzyme: EC 1.13.11.26: peptide-tryptophan 2,3-dioxygenase.
Class: Oxidoreductases > Acting on single donors with incorporation of molecular oxygen (oxygenases) > With incorporation of two atoms of oxygen
Synonyms: peptidyltryptophan 2,3-dioxygenase, pyrrolooxygenase, tryptophan pyrrolooxygenase, tryptophan-2,3-dioxygenase
BRENDA pathways: tryptophan metabolism
KEGG pathways: Tryptophan metabolism
MetaCyc pathways: 3-hydroxy-4-methyl-anthranilate biosynthesis I; 3-hydroxy-4-methyl-anthranilate biosynthesis II; L-tryptophan degradation I (via anthranilate); L-tryptophan degradation XI (mammalian, via kynurenine); L-tryptophan degradation to 2-amino-3-carboxymuconate semialdehyde
Protein in Triticum aestivum: studied in [Camoretti-Mercado 1986, Frydman 1973, Frydman 1972a, Frydman 1972b, Frydman 1971]; var Klein Rendidor [Sburlati 1983]; different varieties of argentine wheat [Mendy 1979]
Protein in Rattus norvegicus: Wistar, male [Walsh 1998]
Protein in Capsicum annuum: field-grown [Frydman 1979]
Protein in Euphorbia pulcherrima: Willd. [Frydman 1979]

References:
[Camoretti-Mercado 1986] Camoretti-Mercado, B.; Frydman, R.B. Separation of tryptophan pyrrolooxygenase into three molecular forms. A study of their substrate specificities using tryptophyl-containing peptides and proteins (1986), Eur. J. Biochem., 156, 317-325.
[Sburlati 1983] Sburlati, A.R.; Frydman, R.B. Changes in the activities of pyrrolooxygenases during the germination of wheat grains (1983), Plant Physiol., 71, 822-827.
[Frydman 1979] Frydman, R.B.; Tomaro, M.L.; Frydman, B. Pyrrolooxygenases from pepper and poinsettia leaves (1979), Phytochemistry, 18, 1119-1123.
[Mendy 1979] Mendy, D.F.; Tomaro, M.L.; Frydman, R.B. Pyrrolooxygenases from argentine wheat varieties (1979), Phytochemistry, 18, 1427-1431.
[Frydman 1973] Frydman, B.; Frydman, R.B.; Tomaro, M.L. Pyrrolooxygenases: a new type of oxygenases (1973), Mol. Cell. Biochem., 2, 121-135.
[Frydman 1972a] Frydman, R.B.; Tomaro, M.L.; Frydman, B. Pyrrolooxygenases: isolation, properties, and products formed (1972), Biochim. Biophys. Acta, 284, 63-79.
[Frydman 1972b] Frydman, R.B.; Tomaro, M.L.; Frydman, B. Pyrrolooxygenase: its action on tryptophan-containing enzymes and peptides (1972), Biochim. Biophys. Acta, 284, 80-89.
[Frydman 1971] Frydman, R.B.; Tomaro, M.L.; Frydman, B. Pyrrolooxygenase: a new type of target enzyme (1971), FEBS Lett., 15, 305-308.
[Walsh 1998] Walsh, H.A.; Daya, S. Influence of the antidepressants desipramine and fluoxetine on tryptophan-2,3-dioxygenase in the presence of exogenous melatonin (1998), Life Sci., 62, 2417-2423.